A drug group

## Class
Other
DG01718  Drugs for addictive disorder

The drug group described above: Drugs for nicotine dependence
KEGG drug group DG01715

## Members
Nicotine
D03365  Nicotine (USP)  <JP/US>
D05156  Nicotine bitartrate (USAN)
D05157  Nicotine polacrilex (USP)
Varenicline
D08669  Varenicline (INN)
D06282  Varenicline tartrate (JAN/USAN)  <JP/US>
